Organism: Homo sapiens
Source: CellTypist, cell subtype

Members (10):
CD207, CD3E, CX3CR1, GNLY, GZMB, GZMH, MT-ND3, PROK2, TRAC, TRBV11-3

Category: Tem/Temra cytotoxic T cells